Arl6ip5 (MGI:MGI:1929501)
GO-CAM causal activity model. Organism: Mus musculus.

Annotated activities:
- Arl6ip5 acts causally upstream of or within L-glutamate transmembrane transport [direct assay: PMID 12119102]
- Arl6ip5 has protein binding; input Arl6 [physical interaction: PMID 10508919]
- Arl6ip5 has protein binding; input Reep6 [physical interaction: PMID 11591653]
- Arl6ip5 has protein binding; input Fam241b [physical interaction: PMID 11591653]